Biosynthesis of prehelminthosporol, sativene in Bipolaris sorokiniana ND90Pr

Organism: Bipolaris sorokiniana ND90Pr (NCBI taxon 665912)
Biosynthetic class: terpene, Sesquiterpene (precursor FPP; synthases SatA)
Locus: KB445637, positions 257853-282242. Evidence linking the locus to the compound: Heterologous expression [doi:10.1021/acs.orglett.3c04005]; In vitro expression [doi:10.1021/acs.orglett.3c04005]
Annotation: completeness partial, quality high, entry pending.

Compounds
- prehelminthosporol: C15H24O2, 236.1776 Da; class Sesquiterpenoid; SMILES CC(C)[C@@H]1[C@@]([C@@]([H])([C@@H](O)OC2)C3=C)([H])[C@H]2[C@@]3(C)CC1; bioactivity: phytotoxic; structure evidence: NMR [doi:10.1021/acs.orglett.3c04005]
- sativene: C15H24, 204.1878 Da; class Sesquiterpenoid; SMILES CC(C)[C@@H]1[C@@]([C@@]([H])(CC2)C3=C)([H])[C@H]2[C@@]3(C)CC1; structure evidence: NMR [doi:10.1021/acs.orglett.3c04005]

Genes, in cluster order
- satC (COCSADRAFT_31807, EMD69034.1; 347 aa, + strand): aldo-keto reductase. predicted role: biosynthetic, additional
- COCSADRAFT_340784 (EMD69035.1; 56 aa, - strand): hypothetical protein
- COCSADRAFT_31810 (EMD69036.1; 69 aa, - strand): hypothetical protein
- satB (COCSADRAFT_21313, EMD69037.1; 508 aa, - strand): Cytochrome P450. predicted role: biosynthetic, additional; domains p450
- satA (COCSADRAFT_31812, EMD69038.1; 325 aa, + strand): sesquiterpene cyclase. predicted role: biosynthetic; domains TRI5

References: doi:10.1021/acs.orglett.3c04005, doi:10.1016/0167-7012(91)90063-v, doi:10.1111/j.1574-6968.1993.tb05800.x